DDX51 (DEAD (Asp-Glu-Ala-Asp) box polypeptide 51)
Signalling relations curated in SPIKE. Organism: Homo sapiens.

Upstream: MYC activates (+) DDX51 by transcription regulation. MYC putative target genes [Zeller 2006, PMID 17093053]
Upstream: ATR regulates (effect not stated) DDX51 by phosphorylation. QIN [Mu 2007, PMID 17478428]